biochanin A
Gallus gallus, Comparative Toxicogenomics Database, MeSH C004541

Interactions in context:
- biochanin A binds to and results in increased activity of AR protein (PMID 33049310)
- biochanin A binds to and results in increased activity of ESR1 protein (PMID 33049310)
